Outline of H2-related metabolic routes in heterocyst-forming cyanobacteria
How Close We Are to Achieving Commercially Viable Large-Scale Photobiological Hydrogen Production by Cyanobacteria: A Review of the Biological Aspects. Hidehiro Sakurai, et al. Life (Basel). 2015 Mar;5(1):997-1018. PMC4390889, F2

Outline of H2-related metabolic routes in heterocyst-forming cyanobacteria. Vegetative cells synthesize saccharides (CH2O) by ordinary photosynthesis with accompanying evolution of O2 and uptake of CO2. Heterocysts receive the saccharides, and use them (accompanied by CO2 evolution) as the sources of e− for N2ase reaction. For efficient net production of H2, H2ase(s) (uptake H2ase Hup and bidirectional H2ase Hox) have been inactivated. C6P: hexose phosphate, Fdox and Fdred: ferredoxin oxidized and reduced respectively, OPPP: oxidative pentose phosphate pathway, PSI and PSII: photosystem I and II, respectively (adapted from [] with modification).
